glycine biosynthesis I
GO-CAM causal activity model. Organism: Saccharomyces cerevisiae S288C.
Gene products: SHM1, SHM2

Activities:
1. glycine hydroxymethyltransferase activity, enabled by SHM1 [GO_REF:0000123]
   L-serine zwitterion + tetrahydrofolate => water + 5,10-methylenetetrahydrofolic acid + glycine zwitterion [GO_REF:0000123]
   occurs in: cytosol [GO_REF:0000123]
   part of: glycine biosynthetic process [GO_REF:0000123]

2. glycine hydroxymethyltransferase activity, enabled by SHM2 [GO_REF:0000123]
   L-serine zwitterion + tetrahydrofolate => 5,10-methylenetetrahydrofolic acid + glycine zwitterion + water [GO_REF:0000123]
   occurs in: cytosol [GO_REF:0000123]
   part of: glycine biosynthetic process [GO_REF:0000123]